An enzyme

Reaction:
- Hydrolysis of anserine (beta-alanyl!Npi-methyl-L-histidine), carnosine, homocarnosine, glycyl!leucine and other dipeptides with broad specificity

Reactions in KEGG:
- beta-Alanyl-N(pi)-methyl-L-histidine + H2O <=> beta-Alanine + N(pi)-Methyl-L-histidine (R03288)

Pathways:
- Histidine metabolism (map00340)
- beta-Alanine metabolism (map00410)
- Metabolic pathways (map01100)

This enzyme is Xaa-methyl-His dipeptidase.
EC 3.4.13.5
Class: Hydrolases > Acting on peptide bonds (peptidases) > Dipeptidases
Also called: anserinase; aminoacyl-methylhistidine dipeptidase; acetylhistidine deacetylase; N-acetylhistidine deacetylase; alpha-N-acetyl-L-histidine aminohydrolase; X-methyl-His dipeptidase

History:
- EC 3.4.13.5 created 1961 as EC 3.4.3.4, transferred 1972 to EC 3.4.13.5, modified 1981 (EC 3.5.1.34 created 1972, incorporated 1981)

References:
- JONES NR. The free amino acids of fish; 1-methylhistidine and beta-alanine liberation by skeletal muscle anserinase of codling (Gadus callarias). Biochem J 60:81-7 (1955) PMID:14363188
- Baslow MH and Lenney JF. Alpha-N-acetyl-L-histidine amidohydrolase activity from the brain of the skipjack tuna Katsuwonus pelamis. Can J Biochem 45:337-40 (1967) PMID:6067033
- Lenney JF et al. Similarity of tuna N-acetylhistidine deacetylase and cod fish anserinase. Comp Biochem Physiol B 61:253-8 (1978) PMID:318374
